Regulon: Cg3261 regulon
Species: Corynebacterium amycolatum SK46
Database: RegPrecise 3
Biological process: Multidrug resistance; Multidrug efflux
Regulator family: GntR/Others
Regulator locus tag: CORAM0001_0934
Regulog: Cg3261 - Corynebacteriaceae
Regulator type: Transcription factor
Size: 3 genes in 1 operons
Method: comparative genomics reconstruction; positions are relative to the first gene's start codon

Regulated operons:
- lp_2742-lp_2743-lp_2744. Site: TTAGGTTTATGACATAGGTGGTATACCCGT at -47 (score 3.9). Genes: lp_2742 (CORAM0001_0934): Transcriptional regulator, GntR family; lp_2743 (CORAM0001_0935): ABC-type multidrug transport system, ATPase component; lp_2744 (CORAM0001_0936): ABC-type multidrug transport system, permease component.
